Pathway figure: Regulation and coordination of the different DNA damage responses in Drosophila
Paper: Regulation and coordination of the different DNA damage responses in Drosophila . Antonio Baonza, et al. Front Cell Dev Biol. 2022;10:993257. PMC9486394, F1
Candidate Homo sapiens genes, from OCR of the figure and alias matching: ATR, CDK1, ATM

Caption: Simplified representation of the different components of the DNA damage response pathway that leads to cell cycle arrest and apoptotic induction in Drosophila. Created with BioRender.com.
